A pathway in Homo sapiens.

How the pathway is wired (the order is not curated; it follows the arrows of the diagram):
1. (Calcium, CAMK2A) stimulates ADCY1
2. L-Glutamate leads to L-Glutamate
3. L-Glutamate binds GRIN2A:GRIN2B:GRIN2C:GRIN2D:GRIN1 complex
4. GRIN2A:GRIN2B:GRIN2C:GRIN2D:GRIN1 complex stimulates Calcium
5. Cilostazol inhibits (PDE3A, PDE3B) (PMID 9416770)
6. Dopamine binds DRD2
7. Rolipram inhibits PDE4D
8. Caffeine inhibits PDE (PMID 4331040)
9. Sildenafil inhibits PDE5 (PDE5A) (PMID 18474859)
10. (GTP, [Sildenafil treatment], Cyclic GMP, PDE5 (PDE5A), GMP, Sildenafil, GUCY1A2, GUCY1B1, GUCY1A1, GUCY1B2) binds PRKG1
11. GTP is converted to Cyclic GMP (catalysed by (GUCY1A2, GUCY1B1, GUCY1A1, GUCY1B2))
12. Cyclic GMP is converted to GMP (catalysed by PDE5 (PDE5A); PMID 9714779)
13. L-Glutamate leads to L-Glutamate (modified by L-Glutamate; stimulated by PRKG1, PRKACA)
14. L-Glutamate binds GRIN1:GRIN2D:GRIN2C:GRIN2A:GRIN2B complex
15. GRIN1:GRIN2D:GRIN2C:GRIN2A:GRIN2B complex stimulates (ADCY2, ADCY1)
16. ADORA2A stimulates (ADCY2, ADCY1)
17. NOS1 stimulates Nitric oxide
18. Nitric oxide stimulates (GUCY1A2, GUCY1B1, GUCY1A1, GUCY1B2)
19. Legend release of neurotransmitters into synaptic gap binding stimulation inhibition mainly responsible stimulates Legend release of neurotransmitters into synaptic gap binding stimulation inhibition mainly responsible
20. Legend release of neurotransmitters into synaptic gap binding stimulation inhibition mainly responsible binds Legend release of neurotransmitters into synaptic gap binding stimulation inhibition mainly responsible
21. Legend release of neurotransmitters into synaptic gap binding stimulation inhibition mainly responsible inhibits Legend release of neurotransmitters into synaptic gap binding stimulation inhibition mainly responsible
22. Legend release of neurotransmitters into synaptic gap binding stimulation inhibition mainly responsible leads to Legend release of neurotransmitters into synaptic gap binding stimulation inhibition mainly responsible
23. AMP is converted to Cyclic AMP (catalysed by ADCY2)
24. AMP binds PRKACA
25. Cyclic AMP is converted to AMP (catalysed by PDE1B, PDE4D)
26. Cyclic AMP stimulates DARPP-32 (PPP1R1B)
27. DARPP-32 (PPP1R1B) stimulates GRIA1
28. PRKACA stimulates CREB (CREB1) [nucleus]
29. DRD1 stimulates CAMK2A (PMID 26590421)
30. Dopamine binds DRD1
31. Dopamine leads to Dopamine
32. Dopamine leads to Dopamine (stimulated by PRKACA)
33. DRD1 stimulates (ADCY2, ADCY1)
34. DRD2 inhibits (ADCY2, ADCY1)
35. PRKACA stimulates Dopamine
36. Cyclic AMP stimulates PRKACA
37. Cyclic AMP is converted to AMP (catalysed by (ADCY2, ADCY1))
38. AMP is converted to Cyclic AMP (catalysed by PDE4D)
39. AMP is converted to Cyclic AMP (catalysed by (ADCY2, ADCY1))
40. Cyclic AMP is converted to AMP (catalysed by PDE10A (LINC00473), PDE4D)
41. Cyclic AMP binds PRKACA
42. PRKACA stimulates DARPP-32 (PPP1R1B)
43. DARPP-32 (PPP1R1B) stimulates AMPA (GRIA1)
44. AMP is converted to Cyclic AMP (catalysed by ADCY1)
45. Cyclic AMP is converted to AMP (catalysed by PDE10A (LINC00473), PDE1B)
46. GMP is converted to Cyclic GMP (catalysed by (GUCY1A2, GUCY1B1, GUCY1A1, GUCY1B2))
47. Cyclic GMP is converted to GMP (catalysed by PDE1B, PDE10A (LINC00473))
48. Cyclic GMP binds PRKG1
49. PRKG1 stimulates CREB (CREB1) [nucleus]
50. Cyclic GMP is converted to GMP (catalysed by PDE10A (LINC00473), PDE1B)

Also drawn, without a connecting line: DRD1; DRD2; PDE1A; GRIA1; PDE1B; PDE1C; ADORA2A; PDE2A; PDE3A; PDE3B; GUCY1A2; PDE4A; GUCY1A3 (GUCY1A1); PDE4B; GUCY1B2; PDE4C; GUCY1B3 (GUCY1B1); PDE4D; PDE5A; PDE6A; ADCY1; PDE6B; ADCY2; PDE6C; ADCY3; PDE6D; ADCY4; PDE6G; ADCY5; PDE6H; ADCY6; PDE7A; ADCY7; PDE7B; ADCY8; PDE8A; ADCY9; PDE8B; ADCY10; PDE9A; PDE10A (LINC00473); PDE11A; CHRNA7; PDE12 (ARF4-AS1)

Members (55): GRIN2A, GRIN2B, GRIN2C, PDE1C, PDE4C, PDE3A, NOS1, PDE8B, ADCY3, ADCY1, ARF4-AS1, CREB1, PDE3B, ADCY4, DRD1, PDE6C, ADCY9, PDE6A, PDE4D, PDE7B, PDE6B, ADCY2, PDE6D, PDE9A, PDE2A, PDE6G, PDE6H, PDE5A, CAMK2A, GRIN2D, ADCY8, PRKACA, PDE8A, ADCY10, ADCY6, GRIN1, CHRNA7, PDE1B, LINC00473, PDE11A, PDE4A, ADORA2A, PRKG1, ADCY5, PDE7A, GRIA1, PDE1A, PPP1R1B, DRD2, PDE4B, ADCY7, GUCY1A2, GUCY1B1, GUCY1A1, GUCY1B2

Compounds: AMP (HMDB0003540), L-Glutamate (CHEBI:16015), GTP (CHEBI:37565), Calcium (HMDB0000464), Cyclic GMP (HMDB0001314), GMP (HMDB0001397), Nitric oxide (HMDB0003378), Rolipram (CHEBI:104872), Caffeine (HMDB0001847), Cilostazol (HMDB0015297), Dopamine (HMDB0000073), Sildenafil (HMDB0005039), Cyclic AMP (HMDB0000058)

This is the pathway: Phosphodiesterases in neuronal function
Homo sapiens pathway, WikiPathways WP4222
Classified as: glutamate signaling pathway; Alzheimer's disease; dopamine signaling pathway; neuron; Gilles de la Tourette syndrome; obsessive-compulsive disorder; Huntington's disease; Parkinson's disease; neuron-to-neuron signaling pathways; attention deficit hyperactivity disorder; schizophrenia

Phosphodiesterases are enzymes which break phosphodiester bonds and play an importan role in signaling pathways, especially in second messenger pathways which involve cyclic AMP or GMP.

Phosphodiesterases are enzymes which break phosphodiester bonds and play an importan role in signaling pathways, especially in second messenger pathways which involve cyclic AMP or GMP.

Linked pathways: Sildenafil treatment
Diagram labels: frontal cortex; synaptic gap; glutamergic neuron; neuron; nucleus; NMDA receptor; Dopamine receptor D1; dopamergic neuron from substantia nigra pars compacta (SNc) and/or ventral tegmental area; Dopamine receptor D2; PDEs; AMPA receptor; A2A; Guanylat cyclases (GC) (soluble); Adenylat cyclases (AC); nAChR (nicotine alpha 7 receptor); striatal interneuron; spiny neuron D2 indirect pathway; spiny neuron D1 direct pathway; nucleus accumbens/caudate-putamen
Notes on components:
- PDE5 (PDE5A): Also known as PDE5A [uniprot:O76074]
- GUCY1B1: Also known as GUCY1B3 [uniprot:Q02153].
- GUCY1A1: Also known as GUCY1A3 [uniprot:Q02108].
References:
- Khairallah M et al. (2008) Sildenafil and cardiomyocyte-specific cGMP signaling prevent cardiomyopathic changes associated with dystrophin deficiency. Proc Natl Acad Sci U S A.. PMID 18474859
- Kern A et al. (2015) Hippocampal Dopamine/DRD1 Signaling Dependent on the Ghrelin Receptor. Cell. PMID 26590421
- Kitabchi AE et al. (1971) Steroidogenesis in isolated adrenal cells of rat. II. Effect of caffeine on ACTH and cyclic nucleotide-induced steroidogenesis and its relation to cyclic nucleotide phosphodiesterase (PDE). vBiochem Biophys Res Commun.. PMID 4331040
- Heckman PR et al. . PMID 27037577
- Minami N et al. (1997) Inhibition of shear stress-induced platelet aggregation by cilostazol, a specific inhibitor of cGMP-inhibited phosphodiesterase, in vitro and ex vivo. Life Sci.. PMID 9416770
- Loughney K et al. (1998) Isolation and characterization of cDNAs encoding PDE5A, a human cGMP-binding, cGMP-specific 3',5'-cyclic nucleotide phosphodiesterase. Gene. PMID 9714779